# GDP-L-fucose + G00073 <=> GDP + G00074
KEGG reaction R06041

Equation
GDP-L-fucose + G00073 <=> GDP + G00074

Pathways
* Glycosphingolipid biosynthesis - lacto and neolacto series (map00601)

Enzymes
* type 1 galactoside alpha-(1,2)-fucosyltransferase (EC 2.4.1.69)

Orthologs
* galactoside 2-L-fucosyltransferase 1/2 (FUT1_2, K00718): human FUT1, FUT2
